MNXR105302: Virtual reaction/potential definition

Reaction: S-methyl-5'-thioadenosine + Adenosylmethioninamine-potential = S-adenosyl 3-(methylsulfanyl)propylamine
Not balanced or not checked.
Compounds:
- S-methyl-5'-thioadenosine (MNXM1101977; chebi:17509), C11H15N5O3S, charge 0, SMILES CSC[C@H]1O[C@@H](N2C=NC3=C2N=CN=C3N)[C@H](O)[C@@H]1O
- Adenosylmethioninamine-potential (MNXM166890; biggM:HC02119)
- S-adenosyl 3-(methylsulfanyl)propylamine (MNXM1103325; chebi:57443), C14H24N6O3S, charge 2, SMILES C[S+](CCC[NH3+])C[C@H]1O[C@@H](N2C=NC3=C(N)N=CN=C32)[C@H](O)[C@@H]1O

The same reaction in each source database:
- BiGG r0001 (Virtual reaction/potential definition): 5-Methylthioadenosine + Adenosylmethioninamine-potential = S-Adenosylmethioninamine
